SCF(COI1) ubiquitin ligase complex, variant CUL2-RBX1A-ASK6
Organism: Arabidopsis thaliana
Complex Portal accession: CPX-1476
Also called: Cullin-RING ubiquitin Ligase 1 complex; Cullin-Really Interesting New Gene E3 Ligase 1; Cullin-RING E3 ubiquitin ligase 1; SCF-COI1 ubiquitin-ligase complex; CRL1 complex; Cullin-RING Ligase 1 complex
Assembly: Heterotetramer

SCF(COI1) is a member of the SCF (Skp1-Cullin-F-box) E3 ubiquitin ligase family, which catalyse the last step of ubiquitination cascade, promoting transfer of ubiquitin from an E2 enzyme to form a covalent bond with a substrate lysine. It perceives jasmonate signal and degrades Jasmonate ZIM Domain (JAZ) proteins, which repress the transcription factor MYC2 (Q39204) that binds to cis-acting elements of jasmonate response genes.

Properties: CUL2 is rigid and elongated and functions as a scaffold in the complex. ASK6 binds to the N-terminal Cullin repeat region 1 of CUL2 (CR1) and acts as an adapter recruiting the F-box protein COI1 which binds jasmonate and the substrate JAZ proteins. RBX1A binds to the C-terminal cullin-homology domain of CUL2 (CH) and recruits the E2 enzyme. N-terminal tri-helical F-box motif of COI1 binds to ASK6 via its C-terminal horseshoe-shaped solenoid domain formed by 18 tandem leucine-rich repeats (LRR). The top surface of the COI1 LRR domain has three long intra-repeat loops (loop-2, loop-12 and loop-14) that are involved in hormone and polypeptide substrate binding. The short Glu200-Val220 sequence of JAZ family protein TIFY10A (Q9LMA8) functions as the JAZ1 degron. Inositol pentakisphosphate functions as a cofactor of COI1 and potentiates jasmonate perception by the complex.

Gene Ontology: jasmonic acid mediated signaling pathway (GO:0009867); response to jasmonic acid (GO:0009753); SCF ubiquitin ligase complex (GO:0019005)

Components:
- jasmonates (CHEBI:24937), 1 copy
- zinc(2+) (CHEBI:29105), 3 copies
- COI1 (Coronatine-insensitive protein 1, UniProt O04197), 1 copy
- ASK6 (SKP1-like protein 6, UniProt Q1PEF6), 1 copy
- RBX1A (RING-box protein 1a, UniProt Q940X7), 1 copy
- CUL2 (Cullin-2, UniProt Q9SRZ0), 1 copy

EC: 2.3.2.27
Evidence: biological system reconstruction evidence based on inference from background scientific knowledge used in manual assertion (ECO:0005547)
References: PMID 20927106, PMID 21554755